Sodium citrate Drug Metabolism Action Pathway (PW146020)

Organism: Homo sapiens
Category: Drug Action

Compounds and other labels in the diagram:
Citrate; Sodium